A KEGG ortholog group

## Reactions catalysed
(S)-3-Chloro-beta-tyrosyl-[pcp] + FADH2 + Oxygen <=> (S)-3-Chloro-4,5-dihydroxy-beta-phenylalanyl-[pcp] + FAD + H2O (R10731)

## Pathways
Biosynthesis of enediyne antibiotics (map01059)
Metabolic pathways (map01100)
Biosynthesis of secondary metabolites (map01110)

## Modules
C-1027 beta-amino acid moiety biosynthesis, tyrosine => 3-chloro-4,5-dihydroxy-beta-phenylalanyl-PCP (M00827)

## Functional classification
KEGG Orthology (KO) > Brite Hierarchies > Protein families: metabolism > Polyketide biosynthesis proteins
Enzymes > 1. Oxidoreductases > 1.14  Acting on paired donors, with incorporation or reduction of molecular oxygen > 1.14.14  With reduced flavin or flavoprotein as one donor, and incorporation of one atom of oxygen into the other donor > 1.14.14.15  (3S)-3-amino-3-(3-chloro-4-hydroxyphenyl)propanoyl-[peptidyl-carrier protein SgcC2] monooxygenase
Polyketide biosynthesis proteins > Polyketide tailoring proteins > Oxygenase

The ortholog described above: two-component FAD-dependent monooxygenase
KEGG ortholog K21184
Symbol: sgcC, mdpC
EC: 1.14.14.15, 1.14.14.-

## Cross-references
COG: COG2368

## References
Lin S et al. Characterization of the two-component, FAD-dependent monooxygenase SgcC that requires carrier protein-tethered substrates for the biosynthesis of the enediyne antitumor antibiotic C-1027. J Am Chem Soc 130:6616-23 (2008) doi:10.1021/ja710601d
Liu W et al. Biosynthesis of the enediyne antitumor antibiotic C-1027. Science 297:1170-3 (2002) PMID:12183628 [sgcC]
